Relations of Homo sapiens NDUFB11 in Recon X, through Pathway Commons
Pathway Commons derived these pairs by rule from the database's reactions. Any PMIDs belong to those reactions, and may not test the pair.

NDUFB11 catalyses a step that follows the step catalysed by ABAT [PMID 2925663, 7721088, 8155713, 8269919, 8786138, 9417993 and 1 more].
NDUFB11 catalyses a step that precedes the step catalysed by ABAT [PMID 2925663, 7721088, 8155713, 8269919, 8786138, 9417993 and 1 more].
NDUFB11 controls consumption of 4-Aminobutanoate [PMID 2925663, 8155713, 8269919, 8786138, 9417993]; 4-ammoniobutanal [PMID 2925663, 8155713, 8269919, 8786138, 9417993].
NDUFB11 controls production of 4-Aminobutanoate [PMID 2925663, 8155713, 8269919, 8786138, 9417993]; 4-ammoniobutanal [PMID 2925663, 8155713, 8269919, 8786138, 9417993].